Reaction: AH2 + 2-dehydropyranose = Pyranose + A
Not balanced or not checked.
Compounds:
- AH2 (MNXM1102421; seedM:cpd11610)
- 2-dehydropyranose (MNXM9815; chebi:55396)
- Pyranose (MNXM114308; chebi:79986)
- A (MNXM35; chebi:13193), H4*, charge 0, SMILES [H][*]([H])([H])[H]

The same reaction in each source database:
- ModelSEED: A + Pyranose = AH2 + 2-Dehydropyranose

Names: pyranose:acceptor oxidoreductase; R07347; pyranose dehydrogenase (acceptor)
EC numbers: 1.1.99.29 (pyranose dehydrogenase (acceptor))
Source identifiers: ModelSEED rxn07244
MetaNetX MNXR135545
